Cell adhesion molecules (CAMs) pathway
Identification of diagnostic markers in colorectal cancer via integrative epigenomics and genomics data. TEOW KOK-SIN, et al. Oncol Rep. 2015 Jul;34(1):22-32. PMC4484611, F6

Cell adhesion molecules (CAMs) pathway. CAMs pathway (hsa04514) is an enriched pathway in the integration profile with P-value 0.0122. The highlighted genes were the genes found in our integration profile.

Automatic matches of the figure's words to Homo sapiens gene names (unchecked): APC, NRCAM, ELL, OCLN, CD58, CD2, CDH2, JAM2, CTLA4, ITGAM, ICAM2, ESAM, CD4, PTPRE, CD99, CD9, MPZ, MAG, CD28, SELL, CD80, ICOS, CD36, NFASC, ALCAM, CD6, SELE, CD40, CD226, ITGAL, PTPRM, CNTN2, PVR, CDH4, CD22, PTPRC
